pendp (cpd02591) in ModelSEED biochemistry

formula C25H41O7P2, charge -3, mass 516.0; SMILES CC(C)=CCC/C(C)=C/CC/C(C)=C/CC/C(C)=C/CC/C(C)=C/COP(=O)([O-])OP(=O)([O-])[O-]; InChIKey JMVSBFJBMXQNJW-GIXZANJISA-K

Synonyms: (2E,6E,10E,14E)-3,7,11,15,19-pentamethylicosa-2,6,10,14,18-pentaen-1-yl diphosphate; (2E,6E,10E,14E)-geranylfarnesyl diphosphate; (2E,6E,10E,14E)-geranylfarnesyl diphosphate trianion; (2E,6E,10E,14E)-geranylfarnesyl diphosphate(3-); 2,6,10,14-trans-pentaprenyl diphosphate; 2-trans,6-trans,10-trans,14-trans-geranylfarnesyl diphosphate trianion; 2-trans,6-trans,10-trans,14-trans-geranylfarnesyl diphosphate(3-); all-trans-farnesylgeranyl diphosphate

KEGG C04217; MetaCyc ALL-TRANS-PENTAPRENYL-DIPHOSPHATE; ChEBI 57907; BiGG pendp

Formed in:
- Isopentenyldiphosphate + Geranylgeranyl diphosphate => PPi + pendp (rxn05287, EC 2.5.1.81)
- pendp [inside] <=> pendp [outside] (rxn13376)
- H2O [inside] + ATP [inside] + pendp [inside] => ADP [inside] + Phosphate [inside] + H+ [inside] + pendp [outside] (rxn37984, EC 3.6.3.1)
- 2 Isopentenyldiphosphate + 3 DMAPP => 4 PPi + pendp (rxn41297)
- 2 Isopentenyldiphosphate + Farnesyldiphosphate => 2 PPi + pendp (rxn56182)
- 3 Isopentenyldiphosphate + Geranyldiphosphate => 3 PPi + pendp (rxn56183)
- 4 Isopentenyldiphosphate + DMAPP => 4 PPi + pendp (rxn56184)
Consumed in:
- Isopentenyldiphosphate + pendp => PPi + all-trans-Hexaprenyl diphosphate (rxn03892, EC 2.5.1.-, 2.5.1.33)
- H2O + pendp => PPi + Ophiobolene (rxn41162, EC 4.2.3.145)
- pendp => PPi + beta-geranylfarnesene (rxn41781, EC 4.2.3.188)
- pendp <=> PPi + stellata-2,6,19-triene (rxn45999, EC 4.2.3.178)
- pendp + 2-hydroxy-5,10-diazaanthracene => PPi + 2-(geranylfernesyl)phenazine (rxn46081)
- H2O + pendp => PPi + sesterfisherol (rxn47785, EC 4.2.3.176)
- 6 Isopentenyldiphosphate + pendp => 6 PPi + tetra-trans,hexa-cis-undecaprenyl diphosphate (rxn53883)
- pendp => PPi + preasperterpenoid A (rxn56178)
- pendp <=> PPi + quiannulatene (rxn56185)
- pendp + DL-Glyceryl 1-phosphate <=> PPi + sn-3-(O-farnesylgeranyl)glycerol 1-phosphate (rxn58066)
- pendp + sn-3-(O-farnesylgeranyl)glycerol 1-phosphate <=> PPi + 2,3-bis-O-geranylfarnesyl-sn-glycerol 1-phosphate (rxn59583)